Protein: Hdac7 (histone deacetylase 7)
Organism: Mus musculus
Source: PhosphoSitePlus regulatory sites
Protein type: DEACETYLASE; Deacetylase; EC 3.5.1.98; Hydrolase
UniProt: Q8C2B3

Modified sites with a known effect (3):
- S178 phosphorylation: FPLRKTVsEPNLKLR | function: molecular association, regulation; intracellular localization | protein binding: 14-3-3 epsilon (disrupted) | note: phosphorylation excludes HDAC7 from nucleus | PMID 16956611; 21399638
- S344 phosphorylation: RPLNRTRsEPLPPSA | function: molecular association, regulation | protein binding: 14-3-3 epsilon (disrupted) | PMID 16956611
- S479 phosphorylation: RPLSRTQsSPAAPVS | function: molecular association, regulation | protein binding: 14-3-3 epsilon (disrupted) | PMID 16956611
